Regulon: Crp regulon
Organism: Salmonella typhimurium LT2
Source: RegPrecise 3 (part 1 of 2)
Regulator type: Transcription factor
Regulation mode: activator (repressor)
Size: 401 genes in 207 operons
Method: comparative genomics reconstruction; positions are relative to the first gene's start codon
Biological process: Carbon catabolism
Effector: Cyclic 3',5'-AMP
Regulator family: CRP
Regulator locus tag: STM3466
Regulog: Crp - Enterobacteriales

Regulated operons:
- crp. Site: TACATTGACGTACTGCATGTAT at -159 (score 3.1). Genes: crp (STM3466): cyclic AMP receptor protein.
- fadL. Sites: TTAAGTGACCGAAATCACACTT at -262 (score 4.8); AAAAATGATCTAAAACAAAAAT at -240 (score 3.9). Genes: fadL (STM2391): Long-chain fatty acid transport protein.
- metK. Site: CATTGCGACGGCCTTCAAAAAA at -200 (score 3.9). Genes: metK (STM3090): S-adenosylmethionine synthetase (EC 2.5.1.6).
- csiE. Site: TTCTGTGACACTCCTCAGCATT at -106 (score 3.8). Genes: csiE (STM2553): Stationary phase inducible protein CsiE.
- rpoS. Site: TAATCTTATTATCATCAAACAT at -270 (score 3.7). Genes: rpoS (STM2924): RNA polymerase sigma factor RpoS.
- guaB-guaA. Site: ACATGTGAGCGGGATCAAATTC at -164 (score 4.2). Genes: guaB (STM2511): inosine-5'-monophosphate dehydrogenase; guaA (STM2510): bifunctional GMP synthase/glutamine amidotransferase protein.
- pdhR-aceE-aceF. Sites: AAACATGATTTCTGTAAAATTG at -157 (score 3.5); TTTACTGATTTCAATCAAAACC at -120 (score 3.2); CTTATTAAGCTTTCTCACGAAA at -79 (score 3); TAATGGGACAGGTTCCAGATAA at -54 (score 3.4). Genes: pdhR (STM0151): Transcriptional repressor for pyruvate dehydrogenase complex; aceE (STM0152): Pyruvate dehydrogenase E1 component (EC 1.2.4.1); aceF (STM0153): Dihydrolipoamide acetyltransferase component of pyruvate dehydrogenase complex (EC 2.3.1.12).
- aaeR. Site: TTATGTGATCTAAATCACTTTT at -37 (score 5.3). Genes: aaeR (STM3367): LysR-family transcriptional regulator.
- acs-yjcH-actP. Site: TTGCGTGATCTGTCGCCCAAAT at -100 (score 4.1). Genes: acs (STM4275): acetyl-coenzyme A synthetase; yjcH (STM4274): membrane protein; actP (STM4273): acetate permease.
- aer. Sites: AAAGGTGAGCCAGGGCAGATTT at -220 (score 3.6); AATTGCGATCCAGAGCAATTTT at -105 (score 4). Genes: aer (STM3217): aerotaxis sensor receptor, senses cellular redox state or proton motive force.
- ansB. Site: TTTTGTTATCCATCTCTAAAAA at -125 (score 4.3). Genes: ansB (STM3106): periplasmic L-asparaginase II.
- aphA. Site: TGTTGTGATCATCCTCTTTTTT at -139 (score 3.7). Genes: aphA (STM4249): acid phosphatase/phosphotransferase.
- araB-araA-araD. Site: ATATTTGCACAGCGTCACACTT at -131 (score 3.8). Genes: araB (STM0103): L-ribulokinase; araA (STM0102): L-arabinose isomerase; araD (STM0101): L-ribulose-5-phosphate 4-epimerase.
- araC. Site: AAGTGTGACGCTGTGCAAATAT at -231 (score 4.5). Genes: araC (STM0104): DNA-binding transcriptional dual regulator.
- araE. Sites: TTTTATGATCTCATTAGCATAG at -271 (score 4); AAGTGTAATATCCATCACATAT at -131 (score 4.9). Genes: araE (STM3016): sugar transporter.
- argE. Site: TAATGTATTTTTATTCATAATT at -66 (score 3.9). Genes: argE (STM4120): acetylornithine deacetylase.
- aroF-tyrA. Site: TTTTGTGGTATGGTTTAAACAT at -71 (score 3.9). Genes: aroF (STM2670): phospho-2-dehydro-3-deoxyheptonate aldolase; tyrA (STM2669): T-protein [includes: chorismate mutase and prephenate dehydrogenase].
- aroH. Sites: AGGTGTGACACGCCTCGCACTT at -106 (score 4.3); TATCGTGATGCCCATCACTTCC at -64 (score 4). Genes: aroH (STM1347): phospho-2-dehydro-3-deoxyheptonate aldolase.
- aspA-dcuA. Sites: AGCGGTGACCTATTTCACAAAA at -209 (score 4.2); TTAAGTGATCCAGATTACGGTA at -159 (score 4.2). Genes: aspA (STM4326): aspartate ammonia-lyase; dcuA (STM4325): anaerobic C-4-dicarboxylate symporter.
- atpI-atpB-atpE-atpF-atpH-atpA-atpG-atpD-atpC. Sites: ATGTGTGATCTGGTGCACGCTT at -262 (score 4.6); TTTTGTACGATCGTTCACACTT at -211 (score 4.1). Genes: atpI (STM3872): ATP synthase subunit I; atpB (STM3871): ATP synthase subunit A; atpE (STM3870): ATP synthase subunit C; atpF (STM3869): ATP synthase subunit B; atpH (STM3868): ATP synthase subunit D; atpA (STM3867): ATP synthase subunit A; atpG (STM3866): ATP synthase subunit C; atpD (STM3865): ATP synthase subunit B; atpC (STM3864): ATP synthase epsilon subunit.
- b1821. Site: AATTGTTATTTAATTTAACGTT at -276 (score 3.7). Genes: b1821 (STM1834): hypothetical protein.
- b1963-yedJ. Sites: AAATGTGATTAATATCACATTA at -70 (score 5.5); TCATATGACTTACATCACAAAA at -34 (score 4.4). Genes: b1963 (STM1994): orf, hypothetical protein; yedJ (STM1993): hypothetical protein.
- b2462-eutP-eutQ-eutT-eutI-cchA-cchB-eutE-eutJ-eutG. Sites: AAATGTGATGCACCACGATATT at -168 (score 3.8); CTTAGTGATCTACCTCACCTTT at -103 (score 4.6). Genes: b2462 (STM2470): putative carboxysome structural protein, ethanol utilization; eutP (STM2469): putative ethanolamine utilization protein; eutQ (STM2468): hypothetical protein; eutT (STM2467): predicted cobalamin adenosyltransferase in ethanolamine utilization; eutI (STM2466): predicted phosphotransacetylase subunit; cchA (STM2465): detox protein; cchB (STM2464): hypothetical protein; eutE (STM2463): ethanolamine utilization protein; eutJ (STM2462): ethanolamine utilization protein; eutG (STM2461): ethanolamine utilization enzyme.
- bax. Site: ATTTGCGATAAGCACCACATTT at -189 (score 4.4). Genes: bax (STM3663): hypothetical protein.
- caiT-caiA-caiB-caiC2-caiD-caiE. Site: AAGTGTGACGAAGATAACAGAA at -167 (score 4.5). Genes: caiT (STM0074): L-carnitine/gamma-butyrobetaine antiporter; caiA (STM0073): crotonobetainyl-CoA dehydrogenase; caiB (STM0072): crotonobetainyl-CoA:carnitine CoA-transferase; caiC2 (STM0071): crotonobetaine/carnitine-CoA ligase; caiD (STM0070): carnitinyl-CoA dehydratase; caiE (STM0069): hypothetical protein.
- cdd. Sites: ATTTGCGATACGTCGCGCATTT at -128 (score 4.2); CAATGAGATTTAGATCACATAT at -78 (score 4.8). Genes: cdd (STM2183): cytidine deaminase.
- chbB-chbC-chbA-chbR-chbF-chbG. Sites: TTTTGTGCCTGCCATAACCTTA at -250 (score 3.9); AAATGTGAGGGGGGTCATAACG at -203 (score 3.9). Genes: chbB (STM1312): N,N'-diacetylchitobiose-specific PTS system , EIIB component; chbC (STM1313): N,N'-diacetylchitobiose-specific PTS system , EIIC component; chbA (STM1314): N,N'-diacetylchitobiose-specific PTS system transporter subunit IIA; chbR (STM1315): DNA-binding transcriptional dual regulator; chbF (STM1316): 6-phospho-beta-glucosidase (cellobiose-6-phosphate hydrolase); chbG (STM1317): hypothetical protein.
- clpS-clpA. Sites: AAATTTGAAGCAGTTAACGCTA at -164 (score 4); AGATGTTAGTTATCTATCAATT at -104 (score 3.6). Genes: clpS (STM0944): ATP-dependent Clp protease adaptor protein; clpA (STM0945): ATP-dependent CLP protease ATP-binding subunit.
- cpdB. Site: TTCTGTGAACACTCGCAAAAAA at -145 (score 3.7). Genes: cpdB (STM4403): 2',3'-cyclic-nucleotide 2'-phosphodiesterase precursor.
- cspD. Site: TAGCGTTAACTGCTTCAAATTT at -181 (score 4). Genes: cspD (STM0943): cold shock-like protein.
- cspE. Site: TAACGCGATATTTATCACTTTT at -114 (score 4.3). Genes: cspE (STM0629): cold shock protein E.
- cycA2. Sites: TTTTGTGAGCTAATTCGCATTA at -193 (score 5.1); CAAAGTGATATAACACTCATTT at -170 (score 3.9). Genes: cycA2 (STM4398): D-alanine/D-serine/glycine permease.
- cydA-cydB-ybgT-ybgE. Site: TAAATTGATCGCTGTCGAAAAA at -256 (score 3.7). Genes: cydA (STM0740): cytochrome d terminal oxidase, polypeptide subunit I; cydB (STM0741): cytochrome D ubiquinol oxidase subunit II; ybgT (STM0742): hypothetical protein; ybgE (STM0743): hypothetical protein.
- cysQ. Site: TTTTTTGCGAGTGTTCACAGAA at -144 (score 3.9). Genes: cysQ (STM4404): PAPS (adenosine 3'-phosphate 5'-phosphosulfate) 3'(2'),5'-bisphosphate nucleotidase.
- dacD2. Site: AAATGTGCCTTGTGTCACATTT at -95 (score 4.8). Genes: dacD2 (STM2062): D-alanyl-D-alanine carboxypeptidase.
- dadA-dadX. Site: ATATGTGAAGCACGTCACCATA at -107 (score 4.6). Genes: dadA (STM1803): D-amino acid dehydrogenase small subunit; dadX (STM1802): alanine racemase.
- dctA. Site: TTGTGCGAGCCAGCTCAAACTT at -145 (score 4.1). Genes: dctA (STM3614): C4-dicarboxylate transport protein.
- deaD. Sites: CTTTTTGATTGCCATCACCTTC at -154 (score 3.9); TACTTTGAGCCGGTTCACACTT at -99 (score 4.4). Genes: deaD (STM3280.S): ATP-independent RNA helicase.
- deoC-deoA-deoB. Sites: TAATTTGATTCAGATCTCATTA at -133 (score 4.9); AACTGTGATGTATATCGAAGTG at -80 (score 4.2). Genes: deoC (STM4567): 2-deoxyribose-5-phosphate aldolase; deoA (STM4568): thymidine phosphorylase; deoB (STM4569): phosphopentomutase.
- dgoR-dgoK-dgoA1-dgoT. Site: TTTTGTGATCTAAATTGTAGTA at -154 (score 4.2). Genes: dgoR (STM3830): GntR domain protein; dgoK (STM3829): 2-dehydro-3-deoxygalactonokinase; dgoA1 (STM3828): Mandelate racemase/muconate lactonizing enzyme, N-terminal domain protein; dgoT (STM3827): D-galactonate transport.
- dsdC. Sites: TGATGTAAATTGAATCAACTAT at -142 (score 3.8); CTATGTGATTTCCATCTAATAT at -124 (score 4.5); TTTTGCGATATGGTTCATTTTA at -94 (score 4.2). Genes: dsdC (STM3800): DNA-binding transcriptional dual regulator.
- dsdX-dsdA. Sites: TAAAATGAACCATATCGCAAAA at -153 (score 4); ATATTAGATGGAAATCACATAG at -123 (score 4.2). Genes: dsdX (STM3801): DsdX permease; dsdA (STM3802): D-serine dehydratase.
- epd-pgk. Site: AAATGTGATGCAGGTCAGATAA at -213 (score 5). Genes: epd (STM3070): D-erythrose 4-phosphate dehydrogenase; pgk (STM3069): phosphoglycerate kinase.
- fadD-rnd. Site: AATAGTGACGCGCTTCGCAACC at -131 (score 3.7). Genes: fadD (STM1818): long-chain-fatty-acid--CoA ligase; rnd (STM1817): ribonuclease D.
- fadH. Site: TTTTTTGAATCCCATCACAATC at -113 (score 4.3). Genes: fadH (STM3219): 2,4-dienoyl-CoA reductase [NADPH] (2,4-dienoyl coenzyme A reductase).
- fadR. Site: CTGTGTAATGGAAATCTCACTA at -21 (score 3.8). Genes: fadR (STM1805): fatty acid metabolism regulator.
- fdrA-ylbE-ylbF-ybcF. Site: TGATGTGACGTTAATCACTCTA at -120 (score 4.4). Genes: fdrA (STM0529): membrane protein FdrA; ylbE (STM0530): hypothetical protein; ylbF (STM0531): hypothetical protein; ybcF (STM0532): carbamate.
- fixA-fixB-fixC-fixX-yaaU. Sites: ATTTTTGCTTTATTTATCAATT at -281 (score 3.8); AATATTGAAAATTTTCATATTT at -196 (score 3.7); ATTGGTGAGGTGCGTAACACTA at -157 (score 4). Genes: fixA (STM0075): electron transfer flavoprotein, beta subunit; fixB (STM0076): putative electron transfer flavoprotein, carnitine metabolism; fixC (STM0077): related to carnitine metabolism; fixX (STM0078): ferredoxin-like protein; yaaU (STM0079): putative MFS family transport protein.
- flhD-flhC. Site: ATATGTGATCTGCATCACATAT at -285 (score 5.8). Genes: flhD (STM1925): DNA-binding transcriptional dual regulator with FlhC; flhC (STM1924.S): DNA-binding transcriptional dual regulator with FlhD.
- focA-pflB. Site: AGATATGATCTATATCAAATTC at -78 (score 4.4). Genes: focA (STM0974): formate transporter; pflB (STM0973): formate acetyltransferase.
- fruB-fruK-fruA. Site: AAATGTGCTTCACCTCAAAAAA at -177 (score 4.6). Genes: fruB (STM2206): PTS system, fructose-specific IIA/FPr component; fruK (STM2205): 1-phosphofructokinase; fruA (STM2204): PTS system, fructose-specific IIBC component.
- frwC-frwB. Sites: AAATGTAATGTAGCGCAAAAAG at -221 (score 4.1); AAGTGCGAGTTGTCTCACAACT at -202 (score 4); AGTTATGAAGCGGATCGCATTT at -147 (score 4.3). Genes: frwC (STM4112): hypothetical protein; frwB (STM4113): PTS system fructose-like IIB component 1.
- fsr. Site: AATTGAGACTTCCTTCAAACAC at -100 (score 3.8). Genes: fsr (STM0493): fosmidomycin resistance protein.
- fucA-fucO. Site: TTAATTGATGTGAATCACAAAA at -157 (score 4.8). Genes: fucA (STM2974): L-fuculose phosphate aldolase; fucO (STM2973): L-1,2-propanediol oxidoreductase.
- fucP-fucI-fucK-fucU-fucR. Sites: TAAAGTGATGATAATCACAGAA at -207 (score 4.7); AAATGTGACCGCCATCATATTA at -167 (score 4.9). Genes: fucP (STM2975): L-fucose permease; fucI (STM2976): L-fucose isomerase; fucK (STM2977): L-fuculokinase; fucU (STM2978): conserved protein of fucose operon; fucR (STM2979): DNA-binding transcriptional activator.
- fxsA. Sites: TACCGTAATCTGGATCACTTAA at -203 (score 4.1); TTTTGTGAAATAGGTCACCGCT at -153 (score 4.1). Genes: fxsA (STM4327): suppressor of F plamsid exlusion of phage T7.
- galE2-galT-galK-galM. Site: TAATTTATTACATGTCACACTT at -78 (score 3.7). Genes: galE2 (STM0776): UDP-galactose-4-epimerase; galT (STM0775): galactose-1-phosphate uridylyltransferase; galK (STM0774): galactokinase; galM (STM0773): aldose 1-epimerase.
- galP. Site: CATTGTGATTAGCCTCACATCT at -83 (score 4.6). Genes: galP (STM3091): sugar transporter.
- gapA-yeaD. Site: AATCGTGACTGATGTCACATTA at -226 (score 4.8). Genes: gapA (STM1290): glyceraldehyde-3-phosphate dehydrogenase; yeaD (STM1289): Aldose 1-epimerase.
- garD. Site: TGCGGTGATCTGGATCACATTC at -153 (score 4.3). Genes: garD (STM3250): D-galactarate dehydratase.
- glk. Site: TTCTGTGATGAAGATCTATATT at -116 (score 3.9). Genes: glk (STM2403): glucokinase.
- glnA-glnL-glnG. Sites: CTTTGTGATCGCTTTCACGGAG at -272 (score 4.2); CAATGTGAAAGTTGGCACAGAT at -114 (score 3.8). Genes: glnA (STM4007): glutamine synthetase; glnL (STM4006): nitrogen regulation protein NR(II); glnG (STM4005): nitrogen regulation protein NR(I).
- glpA-glpB-glpC. Site: TAATGTGAATTACAGCACATAT at -163 (score 5). Genes: glpA (STM2284): sn-glycerol-3-phosphate dehydrogenase subunit A; glpB (STM2285): Glycerol-3-phosphate dehydrogenase subunit B; glpC (STM2286): anaerobic glycerol-3-phosphate dehydrogenase subunit C.
- glpD. Site: TAATGTTATACATATCACTCTA at -116 (score 4.4). Genes: glpD (STM3526): glycerol-3-phosphate dehydrogenase.
- glpE-glpG-glpR2. Site: TAGAGTGATATGTATAACATTA at -104 (score 4.7). Genes: glpE (STM3525): thiosulfate sulfurtransferase; glpG (STM3524): predicted intramembrane serine protease; glpR2 (STM3523): DNA-binding transcriptional repressor.
- glpF-glpK-glpX. Site: TTTATTGACGCAGTACACACAT at -147 (score 3.9). Genes: glpF (STM4087): facilitator for glycerol uptake; glpK (STM4086): glycerol kinase; glpX (STM4085): fructose 1,6-bisphosphatase II.
- glpT-glpQ. Sites: ATGTTTGATTTCGCGCATAATC at -220 (score 3.6); AAACGTGATTTCGTGCGCCTTT at -180 (score 4.2); ATATGTGCTGTAATTCACATTA at -131 (score 5.2). Genes: glpT (STM2283): glycerol-3-phosphate transporter; glpQ (STM2282): glycerophosphoryl diester phosphodiesterase.
- glnH2-gltJ-gltK-gltL. Site: AAATGTTAACAAACACACATAA at -87 (score 4). Genes: glnH2 (STM0665): glutamate and aspartate transporter subunit; gltJ (STM0664): glutamate/aspartate ABC transporter, permease protein; gltK (STM0663): glutamate/aspartate ABC transporter, permease protein; gltL (STM0662): ABC transporter-related protein.
- gntK-gntU. Site: AACTTTGAAGTAGCTCACACTT at -132 (score 4.4). Genes: gntK (STM3542): gluconate kinase 1; gntU (STM3541): Low-affinity gluconate transporter (Gluconate permease).
- gltB-gltD. Site: ATCTGTGCTACAGCACACTTTT at -288 (score 3.7). Genes: gltB (STM3330): glutamate synthase, large subunit; gltD (STM3331): glutamate synthase, small subunit.
- hemC-hemD-hemX-hemY. Site: AAACGTGATCAATTTAACACCT at -219 (score 4.2). Genes: hemC (STM3938): porphobilinogen deaminase; hemD (STM3937): uroporphyrinogen-III synthase; hemX (STM3936): uroporphyrinogen III methylase; hemY (STM3935): HemY protein.
- hns. Sites: AAATGTGACCTGACTCCTAAAT at -229 (score 4.3); TTTTGTGCGGTGCCTCAAGGAA at -163 (score 3.8). Genes: hns (STM1751): global DNA-binding transcriptional dual regulator H-NS.
- hpaG-hpaE-hpaD-hpaF. Site: TATTGTTAATCACATCACAAAT at -122 (score 4.7). Genes: hpaG (STM1101): 4-hydroxyphenylacetate catabolism; hpaE (STM1102): 4-hydroxyphenylacetate catabolism; hpaD (STM1103): 4-hydroxyphenylacetate catabolism; hpaF (STM1104): 4-hydroxyphenylacetate catabolism.
- hpaR. Site: ATTTGTGATGTGATTAACAATA at -174 (score 5.2). Genes: hpaR (STM1100): 4-hydroxyphenylacetate catabolism.
- hpt. Site: ATGTGTGATCGTCATCACAAAA at -147 (score 5.3). Genes: hpt (STM0170): hypoxanthine phosphoribosyltransferase.
- hutU-hutH. Site: AAACGTGATTGCTGACACAATA at -180 (score 4.3). Genes: hutU (STM0790): urocanate hydratase; hutH (STM0791): histidine ammonia-lyase.
- idnD-idnO-idnT-idnR. Site: CAGCGTGACATAAGTCACAAAT at -81 (score 4.3). Genes: idnD (STM4484): L-idonate 5-dehydrogenase; idnO (STM4483): 5-keto-D-gluconate-5-reductase; idnT (STM4482): L-idonate and D-gluconate transporter; idnR (STM4481): DNA-binding transcriptional repressor, 5-gluconate-binding.
- lpp. Site: TTGTGTAATACTTGTAACGCTA at -56 (score 3.6). Genes: lpp (STM1377): major outer membrane lipoprotein.
- lsrA-lsrC-lsrD-lsrB-lsrF-lsrG. Sites: AACCGTGATTAACGCCACAAAA at -185 (score 4); AAACGTGATCTGGATGAGAGTT at -116 (score 3.8). Genes: lsrA (STM4074): ABC transporter related; lsrC (STM4075): putative ABC transport system permease protein; lsrD (STM4076): putative ABC transport system permease protein; lsrB (STM4077): putative ABC superfamily (peri_perm), sugar transport protein; lsrF (STM4078): hypothetical protein; lsrG (STM4079.S): autoinducer-2 (AI-2) modifying protein LsrG.
- maa. Site: AACAGTGATATAGATCACATAG at -97 (score 4.7). Genes: maa (STM0472): maltose O-acetyltransferase.
- maeB. Site: ATGAGTGTGTTGATTCACACTT at -240 (score 3.8). Genes: maeB (STM2472): malic enzyme.
- malE-malF-malG. Sites: TTTCGTGATGCCGCCCGCAAAA at -192 (score 4.3); TTTTGTGTGCGCCAGCACGCAT at -160 (score 3.6); TTGTGTGCGCCAGCACGCATTA at -158 (score 3.8); TTATGCAACACAGATCACATAA at -129 (score 4.3). Genes: malE (STM4229): maltose ABC transporter periplasmic protein; malF (STM4228): ABC superfamily (membrane), maltose transport protein; malG (STM4227): ABC superfamily (membrane), maltose transport protein.
- malK-lamB-malM. Sites: TTATGTGATCTGTGTTGCATAA at -254 (score 4.7); TAATGCGTGCTGGCGCACACAA at -225 (score 3.6); ATGCGTGCTGGCGCACACAAAA at -223 (score 3.8). Genes: malK (STM4230): maltose/maltodextrin transporter ATP-binding protein; lamB (STM4231): maltoporin; malM (STM4232): maltose regulon periplasmic protein.
- malS. Site: AAATGTGGTGCTTATCGCAAAT at -148 (score 4.5). Genes: malS (STM3664): periplasmic alpha-amylase precursor.
- malT. Site: AATTGTGACAGAGTGCAAATTC at -143 (score 4.3). Genes: malT (STM3515): transcriptional regulator MalT.
- mltA. Sites: ATTTTTAAACGAATTTACATAA at -104 (score 3.7); TAATGAGATCGCGATCGCATTT at -85 (score 4.7). Genes: mltA (STM2988): membrane-bound lytic murein transglycosylase A.
- mltB. Site: AAGTGTTATTGTGATCGCAAAA at -182 (score 4.4). Genes: mltB (STM2831): membrane-bound lytic murein transglycosylase B.
- nagB-nagA-nagC-nagD. Sites: AAAATTAATTCGCCTCGCAAAT at -205 (score 3.7); TTTTGTGATTATAATCACTAAA at -171 (score 4.7). Genes: nagB (STM0684): Glucosamine-6-phosphate deaminase (EC 3.5.99.6); nagA (STM0683): N-acetylglucosamine-6-phosphate deacetylase (EC 3.5.1.25); nagC (STM0682): N-acetylglucosamine-6P-responsive transcriptional repressor NagC, ROK family; nagD (STM0681): Phosphatase NagD predicted to act in N-acetylglucosamine utilization subsystem.
- nagE. Site: TTTAGTGATTATAATCACAAAA at -177 (score 4.8). Genes: nagE (STM0685): PTS system, N-acetylglucosamine-specific IIA component (EC 2.7.1.69) / PTS system, N-acetylglucosamine-specific IIB component (EC 2.7.1.69) / PTS system, N-acetylglucosamine-specific IIC component (EC 2.7.1.69).
- nanA-nanT-nanE-yhcI-yhcH. Site: TTTAGTGAAGCAGATCGCACTA at -113 (score 4.4). Genes: nanA (STM3339): N-acetylneuraminate lyase (EC 4.1.3.3); nanT (STM3338): Sialic acid transporter (permease) NanT; nanE (STM3337): N-acetylmannosamine-6-phosphate 2-epimerase (EC 5.1.3.9); yhcI (STM3336): N-acetylmannosamine kinase (EC 2.7.1.60); yhcH (STM3335): Putative sugar isomerase involved in processing of exogenous sialic acid.
- ndh. Site: AAACTTGATGCACATCAATTTT at -154 (score 4.1). Genes: ndh (STM1211): NADH dehydrogenase (EC 1.6.99.3).
- nhaA. Site: AAACGAGCTATTCATCATATAT at -97 (score 3.7). Genes: nhaA (STM0039): Na+/H+ antiporter NhaA type.
- nupC. Sites: AAGTGTATTACAGATCACTAAT at -133 (score 3.7); TAGTGTGTGTTGGATCTCGTTT at -84 (score 3.8). Genes: nupC (STM2409): Nucleoside permease NupC.
- nupG. Sites: AAGTGTTAACTCCGTCACCCTT at -166 (score 3.9); ATATTTGTCACAGGTAACAAAA at -116 (score 3.6); AAATGTGCCTTTTAAAACATTC at -50 (score 3.6). Genes: nupG (STM3113): Nucleoside permease NupG.
- ompA. Site: ATGTCTGACGGAGTTCACACTT at -188 (score 4.3). Genes: ompA (STM1070): outer membrane protein A.
- ompF. Site: AAGTTTGACGTTGTTCACAAAG at -245 (score 4.5). Genes: ompF (STM0999): Outer membrane protein F precursor.
- ompW. Site: AAATGTGATCTGTATTAGATCA at -82 (score 4.2). Genes: ompW (STM1732): outer membrane protein W.
- osmY. Site: AATTGTGATCTATATTTAACAA at -268 (score 4.4). Genes: osmY (STM4561): Osmotically inducible protein OsmY.
- pck. Sites: GAATGCGATTACAGTCACATTA at -241 (score 4); AATCGTGATTTTGTCCAGATAC at -107 (score 3.9). Genes: pck (STM3500): Phosphoenolpyruvate carboxykinase [ATP] (EC 4.1.1.49).
- pepT. Site: AAAAGTGACCTGACGCAATATT at -73 (score 3.6). Genes: pepT (STM1227): peptidase T.
- pgi. Site: TTCTGTGACTGGCGTTACAATC at -61 (score 3.7). Genes: pgi (STM4221): Glucose-6-phosphate isomerase (EC 5.3.1.9).
